Organism: Prosthecochloris aestuarii (strain DSM 271 / SK 413)

Sub-pathway: glycine from L-serine
Step 1 of 1: Serine hydroxymethyltransferase, gene glyA (Paes_0584), UniProt B4S5Y9, EC 2.1.2.1
  (6R)-5,10-methylene-5,6,7,8-tetrahydrofolate + glycine + H2O = (6S)-5,6,7,8-tetrahydrofolate + L-serine [RHEA:15481]
  Cofactors: pyridoxal 5'-phosphate
  Location: Cytoplasm
  Function: Catalyzes the reversible interconversion of serine and glycine with tetrahydrofolate (THF) serving as the one-carbon carrier. This reaction serves as the major source of one-carbon groups required for the biosynthesis of purines, thymidylate, methionine, and other important biomolecules. Also exhibits THF-independent aldolase activity toward beta-hydroxyamino acids, producing glycine and aldehydes, via a retro-aldol mechanism.
  Evidence for the pathway: by sequence model

Pathway: glycine biosynthesis (amino-acid biosynthesis) in Prosthecochloris aestuarii (strain DSM 271 / SK 413).
